Regulon: CopR regulon
Organism: Streptococcus dysgalactiae subsp. equisimilis GGS_124
Source: RegPrecise 3
Regulator type: Transcription factor
Regulation mode: repressor
Size: 4 genes in 1 operons
Method: comparative genomics reconstruction; positions are relative to the first gene's start codon
Biological process: Copper homeostasis
Effector: Copper ion, (Cu2+)
Regulator family: CopY
Regulator locus tag: SDEG_1771
Regulog: CopR - Streptococcaceae

Regulated operons:
Operon copR-copA-copZ-copX
  Sites: TTATTTACAAATGTAGTTAA at -73 (score 5.7); TAATTTACAAATGTAAATTA at -41 (score 6.3)
  copR (SDEG_1771): Copper transport transcriptional regulator CopR, CopY family
  copA (SDEG_1770): Copper-translocating P-type ATPase (EC 3.6.3.4)
  copZ (SDEG_1769): Copper chaperone
  copX (SDEG_1768): Truncated copper chaperone
